RHEA:60660: 1,4-benzoquinone + NADH + H(+) = hydroquinone + NAD(+)

Left side:
- 1,4-benzoquinone: CHEBI:16509; formula C6H4O2, charge 0; SMILES O=C1C=CC(=O)C=C1
- NADH [NADH(2−)]: CHEBI:57945; formula C21H27N7O14P2, charge -2; SMILES NC(=O)C1=CN([C@@H]2O[C@H](COP(=O)([O-])OP(=O)([O-])OC[C@H]3O[C@@H](n4cnc5c(N)ncnc54)[C@H](O)[C@@H]3O)[C@@H](O)[C@H]2O)C=CC1
- H(+) [hydron]: CHEBI:15378; formula H, charge 1; SMILES [H+]
Right side:
- hydroquinone: CHEBI:17594; formula C6H6O2, charge 0; SMILES Oc1ccc(O)cc1
- NAD(+) [NAD(1−)]: CHEBI:57540; formula C21H26N7O14P2, charge -1; SMILES NC(=O)c1ccc[n+]([C@@H]2O[C@H](COP(=O)([O-])OP(=O)([O-])OC[C@H]3O[C@@H](n4cnc5c(N)ncnc54)[C@H](O)[C@@H]3O)[C@@H](O)[C@H]2O)c1
Reaction SMILES (left to right): O=C1C=CC(=O)C=C1.NC(=O)C1=CN([C@@H]2O[C@H](COP(=O)([O-])OP(=O)([O-])OC[C@H]3O[C@@H](N4C=NC5=C4N=CN=C5N)[C@H](O)[C@@H]3O)[C@@H](O)[C@H]2O)C=CC1.[H+]>>OC1=CC=C(O)C=C1.NC(=O)C1=CC=C[N+]([C@@H]2O[C@H](COP(=O)([O-])OP(=O)([O-])OC[C@H]3O[C@@H](N4C=NC5=C4N=CN=C5N)[C@H](O)[C@@H]3O)[C@@H](O)[C@H]2O)=C1
Status: approved, chemically balanced.
Gene Ontology function: GO:0050136 NADH dehydrogenase (quinone) (non-electrogenic) activity
Specific form of: a quinone + NADH + H(+) = a quinol + NAD(+) (RHEA:46160)

Enzymes curated in Swiss-Prot (4 proteins, 4 organisms):
- Homo sapiens (Human): ADH4, All-trans-retinol dehydrogenase [NAD(+)] ADH4 (P08319; physiological direction left-to-right; experimental; PMID:10514444)
- Mus musculus (Mouse): Adh4, All-trans-retinol dehydrogenase [NAD(+)] ADH4 (Q9QYY9; physiological direction left-to-right; by similarity)
- Rattus norvegicus (Rat): Adh4, All-trans-retinol dehydrogenase [NAD(+)] ADH4 (Q64563; physiological direction left-to-right; by similarity)
- Struthio camelus (Common ostrich): ADH4, All-trans-retinol dehydrogenase [NAD(+)] ADH4 (P80468; physiological direction left-to-right; by similarity)

Literature: PMID:10514444
